A drug

Properties:
  Formula: C4H7NO2S
  Exact mass: 133.0197
  Mol weight: 133.17

Efficacy:
  Hepatoprotectant

This drug is Timonacic (INN).
KEGG drug D08601
Also called: Hepacom (TN)

Cross-references:
  CAS: 444-27-9
  PubChem: 96025285
  LigandBox: D08601
  NIKKAJI: J5.746K
